Buloxibutid
KEGG drug group DG03353

[Members]
- D13133  Buloxibutid (USAN/INN)
- D13134  Buloxibutid sodium (USAN)
